(GlcNAc)6(Man)3(Asn)1 (cpd21721) in ModelSEED biochemistry

KEGG G13029

Formed in:
- UDP-N-acetylglucosamine + (GlcNAc)5(Man)3(Asn)1 <=> UDP + (GlcNAc)6(Man)3(Asn)1 (rxn39842)
- UDP-N-acetylglucosamine + (GlcNAc)5(Man)3(Asn)1 <=> UDP + (GlcNAc)6(Man)3(Asn)1 (rxn39843)